Organism: Salmonella paratyphi C (strain RKS4594)

Member: Lipopolysaccharide core heptose(II)-phosphate phosphatase, gene ais (SPC_1415), UniProt C0Q072, EC 3.1.3.-
  Location: Periplasm
  Function: Catalyzes the dephosphorylation of heptose(II) of the outer membrane lipopolysaccharide core.
  Evidence for the pathway: by sequence model

Pathway: lipopolysaccharide metabolism (bacterial outer membrane biogenesis) in Salmonella paratyphi C (strain RKS4594).
